MNXR205800: reaction in the MetaNetX namespace

Reaction: PMF [side 1] + hesperetin-7-O-glucuronide [side 1] = PMF [side 2] + hesperetin-7-O-glucuronide [side 2]
Mass and charge balanced. Transport between compartments.
Compounds:
- PMF (MNXM01; mnx:PMF), H, charge 1, SMILES [H+]
- hesperetin-7-O-glucuronide (MNXM126440; chebi:177264), C21H22O12, charge 0, SMILES COC1=C(O)C=C(C2COC3=C(O)C=C(OC4OC(C(=O)O)C(O)C(O)C4O)C=C3O2)C=C1

The same reaction in each source database:
- VMH HST_7_GLCt2: h [extracellular] + Hesperetin 7-O-Glucuronide (Aglycone Of Hesperidin) [extracellular] => h [cytosol] + Hesperetin 7-O-Glucuronide (Aglycone Of Hesperidin) [cytosol]
- VMH HST_7_GLCt2pp: h [periplasm] + Hesperetin 7-O-Glucuronide (Aglycone Of Hesperidin) [periplasm] => h [cytosol] + Hesperetin 7-O-Glucuronide (Aglycone Of Hesperidin) [cytosol]
